Caption: In agreement with the results of the in vitro and in vivo phosphorylation assays ( –), we postulate that a phosphoryl group is sequentially transferred from PEP to EINtr, NPr, and finally to the EIIAMan-like protein. By binding both an unknown ligand (possibly 2-oxoglutarate) through its GAF domain and autophosphorylating in response to the PEP/pyruvate ratio, EINtr might sense the metabolic status of the cell and communicate it to the EIIAMan-like protein that would regulate the 2-oxoglutarate dehydrogenase activity accordingly. In addition, HprK/P is expected to slow phosphorylation of the EIIAMan-like protein by hindering the phosphotransfer through the PTS in response to changes in the FBP concentration or other metabolites. Solid arrows indicate metabolic reactions, large open arrows represent phosphoryl transfer between PTS proteins, and dashed arrows show putative regulatory processes. The enzyme HprK/P was also included in this scheme since it phosphorylates NPr on a conserved serine. The names of the genes encoding B. melitensis PTS and HprK/P proteins are put between brackets. The pentose phosphate pathway, which connects glucose-6-phosphate (G6P) to glycolysis in B. melitensis, and the connection between TCA cycle and nitrogen metabolism starting from 2-oxoglutarate are indicated in grey. FBP, fructose-1,6-bisphosphate; PEP, phosphoenolpyruvate; CoA, coenzyme A; TCA cycle, tricarboxylic acid cycle; NH4+, ammonium. P∼H-X and P∼S-X indicate PTS enzymes phosphorylated on histidine or serine, respectively.
Paper: Functional Characterization of the Incomplete Phosphotransferase System (PTS) of the Intracellular Pathogen Brucella melitensis . Marie Dozot, et al. PLoS One. 2010;5(9):e12679. PMC2937029, Figure 10
Pathway figure: Functional Characterization of the Incomplete Phosphotransferase System (PTS) of the Intracellular Pathogen Brucella melitensis
